A human disease entry

Genes
- MAPKAPK5 (MAPK activated protein kinase 5)

Name of this disease: Neurocardiofaciodigital syndrome
KEGG disease H02763
Category: Congenital malformation

Neurocardiofaciodigital syndrome (NCFD) is a new multiple congenital anomalies syndrome characterized by severe developmental delay, variable brain anomalies, congenital heart defects, dysmorphic facial features, and a distinctive type of synpolydactyly. It has been reported that mutations in MAPKAPK5 cause this syndrome. MAPKAPK5 is an essential enzyme for diverse cellular processes.

Classification
- Human diseases in ICD-11 classification > 20 Developmental anomalies > Multiple developmental anomalies or syndromes > LD2F  Syndromes with multiple structural anomalies, without predominant body system involvement

Cross-references
- ICD-11: LD2F.Y
- OMIM: 619869

References
- Horn D et al. Biallelic truncating variants in MAPKAPK5 cause a new developmental disorder involving neurological, cardiac, and facial anomalies combined with  synpolydactyly. Genet Med 23:679-688 (2021) doi:10.1038/s41436-020-01052-2
- Maroofian R et al. Consolidating the association of biallelic MAPKAPK5 pathogenic variants with a distinct syndromic neurodevelopmental disorder. J Med Genet 60:791-796 (2023) doi:10.1136/jmg-2022-108566
